Phenylalanine
Pimephales promelas, Comparative Toxicogenomics Database, MeSH D010649

Effects on cell and tissue processes:
- [N-(1,3-dimethylbutyl)-N'-phenyl-p-phenylenediamine quinone affects amino acid metabolic process] which results in decreased abundance of Phenylalanine, in Liver (PMID 37451416)
- [N-(1,3-dimethylbutyl)-N'-phenyl-p-phenylenediamine quinone affects amino acid metabolic process] which results in decreased abundance of Phenylalanine, in Gills (PMID 37451416)
